Reaction: thiamine phosphate (MNXM662) [side 1] + H2O (WATER) [side 2] = thiamine phosphate (MNXM662) [side 2] + H2O (WATER) [side 1]
Mass and charge balanced. Transport between compartments.

The same reaction in each source database:
- BiGG: Thiamin monophosphate [cytosol] + H2O H2O [extracellular] = H2O H2O [cytosol] + Thiamin monophosphate [extracellular]
- BiGG: H2O H2O [cytosol] + Thiamin monophosphate [mitochondrion] = Thiamin monophosphate [cytosol] + H2O H2O [mitochondrion]
- VMH: Water [cytosol] + Thiamin monophosphate [extracellular] => Water [extracellular] + Thiamin monophosphate [cytosol]
- VMH: Water [mitochondrion] + Thiamin monophosphate [cytosol] => Water [cytosol] + Thiamin monophosphate [mitochondrion]

Names: Thiamine Monophosphate Transport in via Anion Antiport; Thiamine monophosphate transport, mitochondrial

Source identifiers: BiGG THMMPt4_1, BiGG THMMPtm_cho, VMH THMMPt4, VMH THMMPtm
MetaNetX MNXR152144
